speedy
KEGG ortholog K08694
Symbol: SPDY, RINGO

[Pathways]
  Oocyte meiosis (map04114)
  Progesterone-mediated oocyte maturation (map04914)

[Diseases]
  Williams-Beuren syndrome (H01439)

[Genes in model organisms]
  Homo sapiens (human): SPDYE12, SPDYE2B, SPDYE18, SPDYE11, SPDYE16, SPDYE17, SPDYE13, SPDYE15, SPDYA, SPDYE1, SPDYC, SPDYE4, SPDYE3, SPDYE2, SPDYE21, SPDYE5, SPDYE14, SPDYE10, SPDYE9, SPDYE8, SPDYE6
  Mus musculus (house mouse): Spdye4c, Spdye4b, Spdya, Spdye4a
  Rattus norvegicus (rat): Spdya, Spdye4, Spdye4c
  Danio rerio (zebrafish): spdya

[References]
  Porter LA et al. Human Speedy: a novel cell cycle regulator that enhances proliferation through activation of Cdk2. J Cell Biol 157:357-66 (2002) doi:10.1083/jcb.200109045
